Reaction: 2-dimethylallyl-(6aS,11aS)-3,6a,9-trihydroxypterocarpan,[reduced NADPH---hemoprotein reductase]:oxygen oxidoreductase (cyclizing)
KEGG reaction R07196

Equation
Glyceocarpin + [Reduced NADPH---hemoprotein reductase] + Oxygen <=> Glyceollin III + [Oxidized NADPH---hemoprotein reductase] + 2 H2O

Compounds
* H2O (C00001, H2O)
* Oxygen (C00007, O2)
* [Reduced NADPH---hemoprotein reductase] (C03024)
* [Oxidized NADPH---hemoprotein reductase] (C03161)
* Glyceocarpin (C15509, C20H20O5)
* Glyceollin III (C15511, C20H18O5)

Substrate-product pairs
* Glyceocarpin / Glyceollin III (RC02070)

Pathways
* Isoflavonoid biosynthesis (map00943)

Enzymes
* glyceollin synthase (EC 1.14.14.135)

Cross-references
* RHEA: 26054
